Organism: Homo sapiens
Source: scConnect, family

Members (11):
1. CRLF2, IL13RA1, IL13RA2, IL15RA, IL21R, IL2RA, IL2RB, IL2RG, IL4R, IL7R, IL9R

Category: IL-2 receptor family